# Glycosyltransferase family 2
Organism: Homo sapiens
Source: HGNC, mainclass

Members (6):
ALG5, B3GNTL1, DPM1, HAS1, HAS2, HAS3